3-chlorocatechol degradation I (ortho) (MetaCyc pathway; reactions matched in BKMS-react)

- carboxymethylenebutenolidase (EC 3.1.1.45) [Saccharomyces cerevisiae S288C YDL086W; Escherichia coli K-12 ysgA]: 4-carboxymethylenebut-2-en-4-olide + H2O = 4-oxohex-2-enedioate
   note: natural substrates
   ids: KEGG R03893,R06838; MetaCyc CARBOXYMETHYLENEBUTENOLIDASE-RXN,RXN-9868; BRENDA BR11718,BS364273
- maleylacetate reductase (EC 1.3.1.32): 3-oxoadipate + NADP+ = 2-maleylacetate + NADPH + H+
   note: NAD+ (see R02988); natural substrates
   ids: KEGG R02989; MetaCyc MALEYLACETATE-REDUCTASE-RXN; BRENDA BR36814
- maleylacetate reductase (EC 1.3.1.32): 3-oxoadipate + NAD+ = 2-maleylacetate + NADH + H+
   note: NADP+ (see R02989); natural substrates
   ids: KEGG R02988; MetaCyc MALEYLACETATE-REDUCTASE-RXN_WOP; BRENDA BR36814_WOP
- Chloromuconate cycloisomerase (EC 5.5.1.7); no enzyme assigned: (+)-5-Chloromuconolactone = trans-4-Carboxymethylenebut-2-en-4-olide + Cl-
   note: natural substrates
   ids: MetaCyc RXN-9894; BRENDA BS1280
-  (EC 1.13.11); catechol 1,2-dioxygenase (EC 1.13.11.1);  (EC 1.13.11.M6): 3-chlorocatechol + O2 = 2-chloro-cis,cis-muconate
   note: natural substrates
   ids: KEGG R06839; MetaCyc RXN-9860; BRENDA BS260574
- Chloromuconate cycloisomerase (EC 5.5.1.7): 2-Chloro-cis,cis-muconate = 5-Chloromuconolactone
   note: natural substrates
   ids: MetaCyc RXN-9867; BRENDA BS1271
Gene names in square brackets are Swiss-Prot proteins with that EC number.